# NTN1
Organism: Homo sapiens
Identifier: O95631
Protein name: Netrin-1

Regulation collected from pathway and interaction resources:
1. Signalling regulators without a cited paper, each activates NTN1: SRC [Wang]
2. Transcription factors without a cited paper, each regulates transcription of NTN1: HIF1A [TFe, DoRothEA confidence A]
3. Binding partners, no direction known: DRAXIN [HINT, Lit-BM-17; PMID 26190107, 29503192]

Intercellular roles and location: cell surface ligand, ecm, extracellular, intracellular, ligand, secreted
SIGNOR pathways: Axon guidance
NetPath pathways: Alpha6 Beta4 Integrin